Gene cluster studied by experiment.
Organism: Faecalibacterium prausnitzii
Genome: NZ_GG697150.2, 404290-430480
Loci: FAEPRAA2165_RS04780-FAEPRAA2165_RS04885
Evidence: sequence homology analysis
PMID: 31275257

Genes in order:

FAEPRAA2165_RS04780, 113-847 (-): DUF3137 domain-containing protein
FAEPRAA2165_RS15975, 873-1916 (-): hypothetical protein
FAEPRAA2165_RS04790, 1933-2124 (-): hypothetical protein
FAEPRAA2165_RS04795, 2136-2762 (-): hypothetical protein
FAEPRAA2165_RS04800, 2780-3622 (-): hypothetical protein
FAEPRAA2165_RS04805, 3638-4228 (-): hypothetical protein
FAEPRAA2165_RS04810, 4267-4542 (-): hypothetical protein
FAEPRAA2165_RS04815, 4711-5529 (-): hypothetical protein
FAEPRAA2165_RS04820, 5768-8180 (-): transcription factor, GerE
FAEPRAA2165_RS04825, 8406-9917 (-): carboxylesterase/lipase family protein
FAEPRAA2165_RS04830, 9988-11427 (-): CAZyme, GH1
FAEPRAA2165_RS04835, 11460-12407 (-): ROK family protein
FAEPRAA2165_RS04840, 12442-13362 (-): permease
FAEPRAA2165_RS04845, 13359-14066 (-): platelet activating factor
FAEPRAA2165_RS04850, 14085-15737 (-): CocE/NonD family hydrolase
FAEPRAA2165_RS04855, 15809-16765 (-): transporter, TC 3.A.1.5.15
FAEPRAA2165_RS04860, 16783-17766 (-): transporter, TC 3.A.1.5.41
FAEPRAA2165_RS04865, 17768-18640 (-): transporter, TC 3.A.1.5.39
FAEPRAA2165_RS04870, 18722-19675 (-): transporter, TC 3.A.1.5.39
FAEPRAA2165_RS04875, 19802-21412 (-): transporter, TC 3.A.1.5.11
FAEPRAA2165_RS04880, 21671-23050 (-): ABC transporter substrate-binding protein
FAEPRAA2165_RS04885, 23047-24618 (-): transcription factor, HTH_AraC,HTH_AraC,DBD-SUPERFAMILY + 0035607,DBD-SUPERFAMILY + 0035607
FAEPRAA2165_RS04890, 24615-24821 (-): signal transduction protein, HATPase_c

The entry described above is host glycan degradation locus of Faecalibacterium prausnitzii (PUL0113).